Multifaceted roles of GPCR signaling networks in prostate cancer pathogenesis and therapeutic targeting
G protein-coupled receptors in prostate cancer: research progress and therapeutic targets. Wei Xiong, et al. Front Cell Dev Biol. 2025 Nov 19;13(NA). PMC12672496, F3

Multifaceted roles of GPCR signaling networks in prostate cancer pathogenesis and therapeutic targeting. This schematic integrates established and emerging concepts, illustrating how three GPCR subfamilies-orphan receptors, chemokine receptors, and hormone-responsive receptors-orchestrate prostate cancer progression. The diagram highlights the complex intracellular signaling network, profound crosstalk with the androgen receptor (AR) axis, extensive remodeling of the tumor microenvironment (TME), and the ensuing hallmarks of cancer. Key therapeutic strategies and agents targeting these pathways are indicated, showcasing the potential for precision oncology in advanced prostate cancer. AMD3100: CXCR4 antagonist; CCX771: CXCR7 inhibitor; Degarelix: GnRH receptor antagonist; β-ionone: OR51E2 agonist

Possible Homo sapiens genes, matched automatically to the figure's text: AR, CXCL12, RHOA, CXCR4, FSHR, GNRHR, GPR160, OR51E2, STAT3, TAM
